EC 3.4.17.21: Glutamate carboxypeptidase II (BRENDA) (part 4 of 8)
Reaction: release of an unsubstituted, C-terminal glutamyl residue, typically from Ac-Asp-Glu or folylpoly-gamma-glutamates

Inhibitors (-) (continued):
- 3-(2-oxotetrahydro-thiopyran-3-yl)propionic acid (prodrug of inhibitor 2-(3-mercaptopropyl)pentanedioic acid); Rattus norvegicus [Ferraris 2014]
- 3-(3-mercaptopropyl)pentanedioic acid (presynaptic action of enzyme inhibition, enzyme inhibition depresses mossy fiber-CA3 synaptic transmission); Rattus norvegicus [Sanabria 2004]
- 3-(5-mercapto-2-methoxycarbonylpentyl)benzoic acid (IC50: 730 nM); Homo sapiens [Majer 2006]
- 3-[(1-carboxy-4-mercaptobutyl)thio]benzoic acid (IC50: 32 nM); Homo sapiens [Majer 2006]
- 3-[2-carboxy-3-(hydroxypentafluorophenylmethylphosphinoyl)propyl]benzoic acid (IC50: 2400 nM); Homo sapiens [Majer 2006]
- 4,4'-phosphinicobis(butane-1,3-dicarboxylic acid) (i.e. PBDA); Rattus norvegicus [Zhou 2005]
- 4,4'-phosphinicobis(butane-1,3-dicarboxylic acid) (i.e. PBDA, effects of stereoisomers, overview); Homo sapiens [Zhou 2005]
- 4-(2-carboxy-5-mercaptopentyl)benzoic acid (IC50: 63 nM); Homo sapiens [Majer 2006]
- 4-(3-hydroxyphenyl)-2-(phosphonomethyl)butanoic acid (IC50: 508 nM); Rattus norvegicus [Jackson 2001b]
- 4-[(2-(R))-2-carboxy-5-(oxidanylamino)-5-oxidanylidene-pentyl]benzoic acid; Homo sapiens [Novakova 2016b]
- 4-[(2-(S))-2-carboxy-5-(oxidanylamino)-5-oxidanylidene-pentyl]benzoic acid; Homo sapiens [Novakova 2016b]
- 4-[[bis[[(isopropoxycarbonyl)oxy]methoxy]phosphoryl]-methyl]-5-[[(isopropoxycarbonyl)oxy]methoxy]-5-oxopentanoic acid (the orally bioavailable prodrug affords excellent release of 2-phosphonomethylpentanedioic acid following oral administration in both mice and dog); Canis lupus familiaris, Mus musculus [Majer 2016]
- 4-cyano-2-(phosphonomethyl)butanoic acid (IC50: 335 nM); Rattus norvegicus [Jackson 2001b]
- 4-phenyl-2-(phosphonomethyl)butanoic acid (IC50: 199 nM); Rattus norvegicus [Jackson 2001a, Jackson 2001b]
- 5-oxoheptane-1,3,7-tricarboxylic acid (0.1 mM, 35% inhibition); Rattus norvegicus [Nan 2000]
- 5-oxononane-1,3,7,9-tetracarboxylic acid (inhibitor possesses mGluR3 agonist activity); Rattus norvegicus [Nan 2000]
- [HO2C(CH2)2CH(CO2H)CH2]2P(O)(OH); Rattus norvegicus [Kozikowski 2001]
- Ala-Glu (0.0061 mM, 50% inhibition); Rattus norvegicus [Robinson 1987]
- Asp-Ala (0.1 mM, 26% inhibition); Rattus norvegicus [Robinson 1987]
- Asp-Asp (0.1 mM, 42% inhibition); Rattus norvegicus [Robinson 1987]
- Asp-Glu; Rattus norvegicus [Stauch Slusher 1990, Kozikowski 2001]
- Asp-Glu (0.0024 mM, 50% inhibition); Rattus norvegicus [Robinson 1987]
- Asp-Phe (0.1 mM, 22% inhibition); Rattus norvegicus [Robinson 1987]
- Asp-PSI[C-O-S]-Glu (IC50: 0.0461 mM); Rattus norvegicus [Kozikowski 2001]
- Asp-PSI[C-O]-Asp (IC50: 0.0038 mM); Rattus norvegicus [Kozikowski 2001]
- Asp-PSI[S]-Asp (0.1 mM, 42% inhibition); Rattus norvegicus [Kozikowski 2001]
- aspartate (0.1 mM, 42% inhibition); Rattus norvegicus [Robinson 1987]
- bestatin (0.29 mM, 79% inhibition); Rattus norvegicus [Robinson 1987]
- Cd2+; Rattus norvegicus [Robinson 1987]
- Cu2+; Rattus norvegicus [Robinson 1987]
- Cys-PSI[C-O-S]-Glu (IC50: 6.9 nM); Rattus norvegicus [Kozikowski 2001]
- cysteate (0.1 mM, 40% inhibition); Rattus norvegicus [Robinson 1987]
- cysteine sulfinate (0.1 mM, 42% inhibition); Rattus norvegicus [Robinson 1987]
- D-Glu-D-Glu (0.1 mM, 50% inhibition); Rattus norvegicus [Robinson 1987]
- D-Glu-PSI[C-O]-D-Glu (0.1 mM, 67% inhibition); Rattus norvegicus [Kozikowski 2001]
- D-Glu-PSI[C-O]-Glu (0.001 mM, 25% inhibition); Rattus norvegicus [Kozikowski 2001]
- diazabicycloalkane (cis- and trans-isomers, dipeptide mimetic); Homo sapiens, Rattus norvegicus [Zhou 2005]
- diphenyl 2-[[[2-[4-([[7-(diethylamino)-2-oxo-2H-chromen-3-yl]carbamoyl]amino)phenyl]ethoxy](hydroxy)phosphoryl]methyl]pentanedioate; Homo sapiens [Ding 2007]
- dithiothreitol (1 mM, 94.8% inhibition); Rattus norvegicus [Robinson 1987]
- DKFZ-PSMA-11 (720fold selectivity compared to glutamate carboxypeptidase III); Homo sapiens [Tykvart 2015]
- DUPA (enzyme active site binding structure, docking and modelling, detailed overview); Homo sapiens [Kularatne 2009b]
- EDTA; Mus musculus [Bzdega 2004]
- EDTA (1 mM, 96.3% inhibition); Rattus norvegicus [Robinson 1987]
- EGTA; Rattus norvegicus [Stauch Slusher 1990]
- EGTA (1 mM, 92% inhibition); Rattus norvegicus [Robinson 1987]
- Fe3+; Rattus norvegicus [Robinson 1987]
- gamma-Glu-Glu; Rattus norvegicus [Stauch Slusher 1990]
- gamma-Glu-Glu (0.0095 mM, 50% inhibition); Rattus norvegicus [Robinson 1987]
- Glu-Asp (0.1 mM, 27% inhibition); Rattus norvegicus [Robinson 1987]
- Glu-Glu; Rattus norvegicus [Stauch Slusher 1990, Kozikowski 2001]
- Glu-Glu (0.00075 mM, 50% inhibition); Rattus norvegicus [Robinson 1987]
- Glu-Glu-Glu; Rattus norvegicus [Stauch Slusher 1990]
- Glu-Glu-Glu (0.062 mM, 50% inhibition); Rattus norvegicus [Robinson 1987]
- Glu-PSI[C-O-C-O]-Glu (0.001 mM, 9% inhibition); Rattus norvegicus [Kozikowski 2001]
- Glu-PSI[C-O]-Glu (IC50: 47 nM); Rattus norvegicus [Kozikowski 2001]
- glutathione (i.e. gamma-Glu-Cys-Gly, 0.019 mM, 50% inhibition); Rattus norvegicus [Robinson 1987]
- Gly-Glu; Rattus norvegicus [Stauch Slusher 1990]
- Gly-Glu (0.008 mM, 50% inhibition); Rattus norvegicus [Robinson 1987]
- Gly-Gly-Glu (0.00098 mM, 50% inhibition); Rattus norvegicus [Robinson 1987]
- Gly-PSI[C-O-S]-Glu (0.001 mM, 46% inhibition); Rattus norvegicus [Kozikowski 2001]
- GPI 5693 (i.e. (R,S)-2-(3-mercaptopropyl)-pentanedioic acid or 2-MPPA, pharmacokinetics and safety of the NAALADase-inhibitor and its effects on the central nervous system after application in vivo, overview); Homo sapiens [van der Post 2005]
- GPI-16476 (enantiomer of GPI-5693); Rattus norvegicus [Peng 2010]
- GPI-16477 (enantiomer of GPI-5693); Rattus norvegicus [Peng 2010]
- GPI-18431 (enzyme active site binding structure, docking and modelling, detailed overview); Homo sapiens [Kularatne 2009b]
- GPI-5693; Rattus norvegicus [Xi 2010]
- GPI5232 (a 2-PMPA analogue); Homo sapiens [Ding 2007]
- GPI5232 (i.e. 2-([((hydroxypentyfluorophenyl)methyl)phosphinoyl]methyl)pentanedioic acid); Homo sapiens, Rattus norvegicus [Zhou 2005]
- Ibotenate (0.1 mM, 45% inhibition); Rattus norvegicus [Robinson 1987]
- iodoacetate (1 mM, 38% inhibition); Rattus norvegicus [Robinson 1987]
- L-2-Amino-4-phosphonobutanoate (0.1 mM, 37% inhibition); Rattus norvegicus [Robinson 1987]
- L-Glu; Rattus norvegicus, Homo sapiens [Stauch Slusher 1990, Hlouchova 2009]
- L-Glu (0.032 mM, 50% inhibition); Rattus norvegicus [Robinson 1987]
- LY341495; Rattus norvegicus [Zhong 2005]
- MOPS; Homo sapiens [Hlouchova 2009]
- N-(3,4-Dicarboxybutanoyl)glutamic acid; Rattus norvegicus [Serval 1992]
- N-(4-fluorobenzoyl)-L-isoleucyl-O-[[[(1S)-1,3-dicarboxypropyl]amino](hydroxy)phosphoryl]-L-serine; Homo sapiens [Novakova 2016a]
- N-(4-fluorobenzoyl)-L-valyl-O-[[[(1S)-1,3-dicarboxypropyl]amino](hydroxy)phosphoryl]-L-serine; Homo sapiens [Novakova 2016a]
- N-([(1S)-1-carboxy-5-([(4-iodophenyl)carbonyl]amino)pentyl]carbamoyl)-L-glutamic acid (P1'-diversified urea-based inhibitor, in complex with enzyme PDB entry 3D7H); Homo sapiens [Pavlicek 2014]
- N-(Dicarboxymethyl)acetylglutaminic acid; Rattus norvegicus [Serval 1992]
- N-(tert-butoxycarbonyl)glycyl-N-[4-[2-([[(2S)-2,4-dicarboxybutyl](hydroxy)phosphoryl]oxy)ethyl]phenyl]-L-prolinamide; Homo sapiens [Ding 2007]
- N-(tert-butoxycarbonyl)glycylglycyl-N-[4-[2-([[(2S)-2,4-dicarboxybutyl](hydroxy)phosphoryl]oxy)ethyl]phenyl]glycinamide; Homo sapiens [Ding 2007]
- N-2-([(1S)-1-carboxy-2-(furan-2-yl)ethyl]carbamoyl)-N-6-(4-iodobenzoyl)-L-lysine (P1'-diversified urea-based inhibitor, in complex with enzyme PDB entry 4OC3); Homo sapiens [Pavlicek 2014]
- N-2-([(1S)-1-carboxybut-3-yn-1-yl]carbamoyl)-N-6-(4-iodobenzoyl)-L-lysine (P1'-diversified urea-based inhibitor, in complex with enzyme PDB entry 4OC2); Homo sapiens [Pavlicek 2014]
- N-[(2-benzamidoethoxy)(hydroxy)phosphoryl]-L-glutamic acid; Homo sapiens [Novakova 2016a]
- N-[4-carboxy-3-(carboxymethyl)-3-hydroxybutanoyl]-L-glutamic acid; Homo sapiens, Mus musculus [Knedlik 2017]
- N-[[(1S)-1-carboxy-2-(4-hydroxyphenyl)ethyl]carbamoyl]-L-glutamic acid (i.e. inhibitor ZJ17, antinociceptive effect of the inhibitor in the rat formalin test and the rat neuropathic pain model, agonist and antagonist activity on recombinantly expressed metabotropic glutamate receptor, overview); Rattus norvegicus [Yamamoto 2004]
- N-[[(1S)-1-carboxy-2-(4-hydroxyphenyl)ethyl]carbamoyl]-L-glutamic acid (i.e. inhibitor ZJ17, antinociceptive effect of the inhibitor in the rat formalin test and the rat neuropathic pain model, overview); Homo sapiens [Yamamoto 2004]
- N-[[(1S)-1-carboxy-3-(methylsulfanyl)propyl]carbamoyl]-L-glutamic acid (i.e. inhibitor ZJ11, antinociceptive effect of the inhibitor in the rat formalin test and the rat neuropathic pain model, agonist and antagonist activity on recombinantly expressed metabotropic glutamate receptor, overview); Rattus norvegicus [Yamamoto 2004]
- N-[[(1S)-1-carboxy-3-(methylsulfanyl)propyl]carbamoyl]-L-glutamic acid (i.e. inhibitor ZJ11, antinociceptive effect of the inhibitor in the rat formalin test and the rat neuropathic pain model, overview); Homo sapiens [Yamamoto 2004]
- N-[[(1S)-1-carboxy-3-methylbutyl]carbamoyl]-L-glutamic acid; Homo sapiens, Mus musculus [Knedlik 2017]
- N-[[(1S)-1-carboxy-3-methylbutyl]carbamoyl]-L-glutamic acid (i.e. inhibitor ZJ43, antinociceptive effect of the inhibitor in the rat formalin test and the rat neuropathic pain model, agonist and antagonist activity on recombinantly expressed metabotropic glutamate receptor, overview); Rattus norvegicus [Yamamoto 2004]
- N-[[(1S)-1-carboxy-3-methylbutyl]carbamoyl]-L-glutamic acid (i.e. inhibitor ZJ43, antinociceptive effect of the inhibitor in the rat formalin test and the rat neuropathic pain model, overview); Homo sapiens [Yamamoto 2004]
- N-[[(1S)-1-carboxy-5-(4-iodobenzamido)pentyl]carbamoyl]-L-glutamic acid; Homo sapiens, Mus musculus [Knedlik 2017]
- N-[[(1S)-1-carboxy-5-([5-[3-(3-[[[2-[[[5-(2-carboxyethyl)-2-hydroxyphenyl]methyl](carboxymethyl)amino]ethyl](carboxymethyl)amino]methyl]-4-hydroxyphenyl)propanamido]pentanoyl]amino)pentyl]carbamoyl]-L-glutamic acid; Homo sapiens, Mus musculus [Knedlik 2017]
- N-[[(1S)-5-([(4-bromophenyl)methyl][6-[4-(4-[4-[4-carboxy-3-(6-hydroxy-3-oxo-3H-xanthen-9-yl)benzoyl]piperazin-1-yl]phenyl)piperazin-1-yl]pyridine-3-carbony]amino)-1-carboxypentyl]carbamoyl]-L-glutamic acid; Homo sapiens, Mus musculus [Knedlik 2017]
- N-[[(1S)-5-[acetyl[(4-bromophenyl)methyl]amino]-1-carboxypentyl]carbamoyl]-L-glutamic acid; Homo sapiens, Mus musculus [Knedlik 2017]
- N-[[(1S)-5-acetamido-1-carboxypentyl]carbamoyl]-L-glutamic acid; Homo sapiens, Mus musculus [Knedlik 2017]
- N-[[(2R)-2-benzamido-2-carboxyethoxy](hydroxy)phosphoryl]-L-glutamic acid; Homo sapiens [Novakova 2016a]
- N-[[(2S)-2-[[(6S)-6-amino-6-carboxy-3-oxohexyl]amino]-2-carboxyethoxy](hydroxy)phosphoryl]-L-glutamic acid; Homo sapiens [Novakova 2016a]
- N-[[(2S)-2-benzamido-2-carboxyethoxy](hydroxy)phosphoryl]-L-glutamic acid; Homo sapiens [Novakova 2016a]
- N-[[([1,1'-biphenyl]-4-yl)methoxy](hydroxy)phosphoryl]-L-glutamic acid; Homo sapiens [Novakova 2016a]
- N-[[[(1S)-1-carboxy-3-methylbutyl]amino]carbonyl]-L-glutamic acid (i.e. ZJ-43. 160fold selectivity compared to glutamate carboxypeptidase III); Homo sapiens [Tykvart 2015]
- N-[hydroxy(4-phenylbutoxy)phosphoryl]-L-glutamic acid; Homo sapiens [Novakova 2016a]
- N-Acetyl-Asp-Gln (0.1 mM, 49% inhibition); Rattus norvegicus [Robinson 1987]
- N-Acetyl-Asp-Glu-Asp (0.1 mM, 49% inhibition); Rattus norvegicus [Robinson 1987]
- N-Acetyl-Asp-Ser-Gly (0.1 mM, 37% inhibition); Rattus norvegicus [Robinson 1987]
- N-Acetyl-beta-L-Asp-L-Glu; Homo sapiens, Rattus norvegicus [Carter 1996, Serval 1992, Serval 1990]
- N-Acetyl-Glu-Asp (0.036 mM, 50% inhibition); Rattus norvegicus [Robinson 1987]
- N-Acetyl-Glu-Glu (0.00031 mM, 50% inhibition); Rattus norvegicus [Robinson 1987]
- N-acetyl-L-Asp (0.1 mM, 38% inhibition); Rattus norvegicus [Robinson 1987]
- N-Acetyl-L-Asp-L-Glu (0.00054 mM, 50% inhibition); Rattus norvegicus [Robinson 1987]
- N-acetyl-L-Glu (0.058 mM, 50% inhibition); Rattus norvegicus [Robinson 1987]
- N-Fumaryl-L-Glu; Rattus norvegicus [Subasinghe 1990]
- N-Succinyl-L-Glu; Rattus norvegicus [Serval 1992, Subasinghe 1990]
- Phe-Glu (0.077 mM, 50% inhibition); Rattus norvegicus [Robinson 1987]
- PO43-; Rattus norvegicus [Robinson 1987]
- pteroylglutamic acid; Rattus norvegicus [Bzdega 1997]
- puromycin (0.5 mM, 55% inhibition); Rattus norvegicus [Robinson 1987]
- pyroglutamate (0.1 mM, 27% inhibition); Rattus norvegicus [Robinson 1987]
- pyropheophorbide-a conjugate (i.e. Ppa-2 conjugate, non-specificity of unconjugated Ppa, conjugation of a peptidomimetic inhibitor of PSMA to the porphyrinic PS, pyropheophorbide-a gives); Homo sapiens [Liu 2009b]
- quinolinate (0.1 mM, 41% inhibition); Rattus norvegicus [Robinson 1987]
- Quisqualic acid; Rattus norvegicus, Homo sapiens, Mus musculus [Bzdega 1997, Carter 1996, Berger 1996, Berger 1995, Serval 1992, Serval 1990, Stauch Slusher 1990, Han 2009]
- Quisqualic acid (0.00048 mM, 50% inhibition); Rattus norvegicus [Robinson 1987]
- S-2-((2-(S-4-(4-18F-fluorobenzamido)-4-carboxybutanamido)-S-2-carboxyethoxy)hydroxyphosphorylamino)-pentanedioic acid; Homo sapiens [Lapi 2009]
- S-2-((2-(S-4-amino-4-carboxybutanamido)-S-2-carboxyethoxy)-hydroxyphosphorylamino)-pentanedioic acid (phosphoramidate); Homo sapiens [Lapi 2009]
- Serine O-sulfate (0.042 mM, 50% inhibition); Rattus norvegicus [Robinson 1987]
- SO42-; Rattus norvegicus [Robinson 1987]
- t-BuNHC(O)-Glu (0.001 mM, 10% inhibition); Rattus norvegicus [Kozikowski 2001]
- Tyr-Glu (0.1 mM, 45% inhibition); Rattus norvegicus [Robinson 1987]
- VA-033; Homo sapiens [Ding 2007]
- VA-033 (i.e. 2-([(benzyloxy)phosphonyl]methyl)pentanedioic acid); Homo sapiens, Rattus norvegicus [Zhou 2005]
- Val-Glu-Glu (0.036 mM, 50% inhibition); Rattus norvegicus [Robinson 1987]
- ZJ-43 (i.e. (S)-2-[3-((S)-1-carboxy-3-methylbutyl)ureido]pentanedioic acid, the inhibitor enhances extracellular NAAG levels and reduces extracellular levels of amino acids neurotransmitter following traumatic brain injury in vivo); Rattus norvegicus [Zhong 2005]
- ZJ43 (i.e. (S)-2-[3-((S)-1-carboxy-3-methylbutyl)ureido]pentanedioic acid); Rattus norvegicus [Zhong 2005]
- Zn2+; Rattus norvegicus [Robinson 1987]

Ki:
- 0.000000003 mM for (S)-2-(3-((S)-1-carboxy-(4-iodobenzamido)pentyl)ureido)pentanedioic acid (pH and temperature not specified in the publication); Homo sapiens [Tykvart 2015]
- 0.0000000086 mM for (S)-2-(3-((S)-5-(N-(4-bromobenzyl)-6-(4-(4-(4-(4-carboxy-3-(6-hydroxy-3-oxo-3H-xanthen-9-yl)benzoyl)piperazin-1-yl)phenyl)-piperazin-1-yl)nicotinamido)-1-carboxypentyl)ureido)pentanedioic acid (pH and temperature not specified in the publication); Homo sapiens [Tykvart 2015]
- 0.00000001 mM for N-([(1S)-1-carboxy-5-([(4-iodophenyl)carbonyl]amino)pentyl]carbamoyl)-L-glutamic acid (pH not specified in the publication, temperature not specified in the publication); Homo sapiens [Pavlicek 2014]
- 0.000000017 mM for N-[[(1S)-1-carboxy-5-(4-iodobenzamido)pentyl]carbamoyl]-L-glutamic acid (37°C, pH 7.4); Homo sapiens [Knedlik 2017]
- 0.000000018 mM for DKFZ-PSMA-11 (pH and temperature not specified in the publication); Homo sapiens [Tykvart 2015]
- 0.000000018 mM for N-[[(1S)-1-carboxy-5-([5-[3-(3-[[[2-[[[5-(2-carboxyethyl)-2-hydroxyphenyl]methyl](carboxymethyl)amino]ethyl](carboxymethyl)amino]methyl]-4-hydroxyphenyl)propanamido]pentanoyl]amino)pentyl]carbamoyl]-L-glutamic acid (37°C, pH 7.4); Homo sapiens [Knedlik 2017]
- 0.000000021 mM for N-[[(1S)-5-([(4-bromophenyl)methyl][6-[4-(4-[4-[4-carboxy-3-(6-hydroxy-3-oxo-3H-xanthen-9-yl)benzoyl]piperazin-1-yl]phenyl)piperazin-1-yl]pyridine-3-carbony]amino)-1-carboxypentyl]carbamoyl]-L-glutamic acid (37°C, pH 7.4); Homo sapiens [Knedlik 2017]
- 0.000000028 mM for N-[[(1S)-1-carboxy-5-(4-iodobenzamido)pentyl]carbamoyl]-L-glutamic acid (37°C, pH 7.4); Mus musculus [Knedlik 2017]
- 0.000000049 mM for (S)-2-(3-((S)-5-(6-(4-(4-(4-acetylpiperazin-1-yl)phenyl)piperazin-1-yl)-N-(4-bromobenzyl)nicotinamido)-1-carboxypentyl)ureido)-pentanedioic acid (pH and temperature not specified in the publication); Homo sapiens [Tykvart 2015]
- 0.000000049 mM for N-[[(1S)-5-([(4-bromophenyl)methyl][6-[4-(4-[4-[4-carboxy-3-(6-hydroxy-3-oxo-3H-xanthen-9-yl)benzoyl]piperazin-1-yl]phenyl)piperazin-1-yl]pyridine-3-carbony]amino)-1-carboxypentyl]carbamoyl]-L-glutamic acid (37°C, pH 7.4); Mus musculus [Knedlik 2017]
- 0.00000005 mM for N-[[(1S)-5-[acetyl[(4-bromophenyl)methyl]amino]-1-carboxypentyl]carbamoyl]-L-glutamic acid (37°C, pH 7.4); Homo sapiens [Knedlik 2017]
- 0.000000071 mM for (S)-2-(3-((S)-5-(6-(4-(4-(4-acetylpiperazin-1-yl)phenyl)piperazin-1-yl)nicotinamido)-1-carboxypentyl)ureido)pentanedioic acid (pH and temperature not specified in the publication); Homo sapiens [Tykvart 2015]
- 0.0000001 mM for N-[[(1S)-1-carboxy-5-([5-[3-(3-[[[2-[[[5-(2-carboxyethyl)-2-hydroxyphenyl]methyl](carboxymethyl)amino]ethyl](carboxymethyl)amino]methyl]-4-hydroxyphenyl)propanamido]pentanoyl]amino)pentyl]carbamoyl]-L-glutamic acid (37°C, pH 7.4); Mus musculus [Knedlik 2017]
- 0.00000011 mM for (S)-2-(3-((S)-5-(N-(4-bromobenzyl)-6-(4-(4-(4-(41-oxo-45-((3aS,4S,6aR)-2-oxohexahydro-1H-thieno[3,4-d]imidazol-4-yl)-4,7,10,13,16,19,22,25,28,31,34,37-dodecaoxa-40-azapentatetracontan-1-oyl)piperazin-1-yl)phenyl)piperazin-1-yl)nicotinamido)-1-carboxypentyl)ureido)pentanedioic acid (pH and temperature not specified in the publication); Homo sapiens [Tykvart 2015]
- 0.00000017 mM for N-[[(1S)-5-acetamido-1-carboxypentyl]carbamoyl]-L-glutamic acid (37°C, pH 7.4); Homo sapiens [Knedlik 2017]
- 0.0000002 mM for 2-(phosphonomethyl)-pentanedioic acid; Homo sapiens [Thomas 2006]
- 0.0000002 mM for 2-(phosphonomethyl)pentanedioic acid (pH 7.4, 37°C); Homo sapiens [Rojas 2002]
- 0.00000024 mM for (S)-2-(3-((S)-1-carboxy-5-(3-(4-iodophenyl)ureido)pentyl)ureido)pentanedioic acid; Homo sapiens [Hillier 2009]
- 0.00000026 mM for 2-(phosphonomethyl)pentanedioic acid (37°C, pH 7.4); Homo sapiens [Knedlik 2017]
- 0.00000028 mM for 2-(phosphonomethyl)pentandioic acid (pH and temperature not specified in the publication); Homo sapiens [Tykvart 2015]
- 0.0000003 mM for 2-(phosphonomethyl)-pentanedioic acid; Mus musculus [Kozela 2005]
- 0.0000003 mM for 2-(phosphonomethyl)pentanedioic acid (pH and temperature not specified in the publication); Canis lupus familiaris, Mus musculus [Majer 2016]
- 0.00000056 mM for 2-(phosphonomethyl)pentanedioic acid (37°C, pH 7.4); Mus musculus [Knedlik 2017]
- 0.00000058 mM for N-[[(1S)-1-carboxy-3-methylbutyl]carbamoyl]-L-glutamic acid (37°C, pH 7.4); Homo sapiens [Knedlik 2017]
- 0.00000058 mM for N-[[[(1S)-1-carboxy-3-methylbutyl]amino]carbonyl]-L-glutamic acid (pH and temperature not specified in the publication); Homo sapiens [Tykvart 2015]
- 0.00000066 mM for N-[[(1S)-5-acetamido-1-carboxypentyl]carbamoyl]-L-glutamic acid (37°C, pH 7.4); Mus musculus [Knedlik 2017]
- 0.00000068 mM for N-[[(1S)-5-[acetyl[(4-bromophenyl)methyl]amino]-1-carboxypentyl]carbamoyl]-L-glutamic acid (37°C, pH 7.4); Mus musculus [Knedlik 2017]
- 0.0000009 mM for (2S)-2-[([[(1S)-1-carboxy-3-(1H-tetrazol-5-yl)propyl]amino]carbonyl)amino]pentanedioic acid (pH 7.4, 37°C); Homo sapiens [Kozikowski 2004]
- 0.0000009 mM for (S)-2-[3-((S)-1-carboxy-3-(1H-tetrazol-5-yl)propyl)ureido]pentanedioic acid (pH 7.4, 37°C, recombinant enzyme); Homo sapiens [Kozikowski 2004]
- 0.0000014 mM for 2-(phosphonomethyl)-pentanedioic acid (pH 7.4, 37°C, recombinant enzyme); Homo sapiens [Kozikowski 2004]
- 0.0000014 mM for 2-(phosphonomethyl)pentanedioic acid (pH 7.4, 37°C); Homo sapiens [Kozikowski 2004]
- 0.0000015 mM for (S)-2-(3-((S)-1-carboxy-2-(4-hydroxy-3-iodophenyl)ethyl)ureido)pentanedioic acid; Homo sapiens [Guilarte 2008]
- 0.0000021 mM for (S)-2-[3-((S)-alpha-carboxybenzyl)ureido]pentanedioic acid (pH 7.4, 37°C); Homo sapiens [Kozikowski 2004]
- 0.0000021 mM for (S)-2-[3-((S)-alpha-carboxybenzyl)ureido]pentanedioic acid (pH 7.4, 37°C, recombinant enzyme); Homo sapiens [Kozikowski 2004]
- 0.000003 mM for (2S)-2-[([[(1S)-1-carboxy-2-(4-hydroxyphenyl)ethyl]amino]carbonyl)amino]pentanedioic acid (pH 7.4, 37°C); Homo sapiens [Kozikowski 2004]
- 0.000003 mM for (S)-2-[3-((S)-1-carboxy-2-(4-hydroxyphenyl)ethyl)ureido]pentanedioic acid (pH 7.4, 37°C, recombinant enzyme); Homo sapiens [Kozikowski 2004]
- 0.0000046 mM for (S)-2-(3-((S)-1-carboxy-5-(4-iodobenzylamino)pentyl)ureido)pentanedioic acid; Homo sapiens [Hillier 2009]
- 0.0000053 mM for (2S)-2-[[([(1S)-1-carboxy-3-[1-(2-cyanoethyl)-1H-tetrazol-5-yl]propyl]amino)carbonyl]amino]pentanedioic acid (pH 7.4, 37°C); Homo sapiens [Kozikowski 2004]
- 0.0000053 mM for (S)-2-[3-((S)-1-carboxy-3-[1-(2-cyanoethyl)-1H-tetrazol-5-yl]propyl)ureido]pentanedioic acid (pH 7.4, 37°C, recombinant enzyme); Homo sapiens [Kozikowski 2004]
- 0.0000053 mM for N-2-([(1S)-1-carboxy-2-(furan-2-yl)ethyl]carbamoyl)-N-6-(4-iodobenzoyl)-L-lysine (pH not specified in the publication, temperature not specified in the publication); Homo sapiens [Pavlicek 2014]
- 0.0000053 mM for N-2-([(1S)-1-carboxybut-3-yn-1-yl]carbamoyl)-N-6-(4-iodobenzoyl)-L-lysine (pH not specified in the publication, temperature not specified in the publication); Homo sapiens [Pavlicek 2014]
- 0.0000059 mM for (2S)-2-[([[(S)-carboxy(4-hydroxyphenyl)methyl]amino]carbonyl)amino]pentanedioic acid (pH 7.4, 37°C); Homo sapiens [Kozikowski 2004]
- 0.0000059 mM for (S)-2-[3-((S)-alpha-carboxy-4-hydroxybenzyl)ureido]pentanedioic acid (pH 7.4, 37°C, recombinant enzyme); Homo sapiens [Kozikowski 2004]
- 0.0000059 mM for N-[[(1S)-1-carboxy-3-methylbutyl]carbamoyl]-L-glutamic acid (37°C, pH 7.4); Mus musculus [Knedlik 2017]
- 0.000008 mM for (2S)-2-[([[(1S)-1,3-dicarboxypropyl]amino]carbonyl)amino]pentanedioic acid (pH 7.4, 37°C); Homo sapiens [Kozikowski 2004]
- 0.000008 mM for (S)-2-[3-(S)-(1,3-dicarboxypropyl)ureido]pentanedioinc acid (pH 7.4, 37°C, recombinant enzyme); Homo sapiens [Kozikowski 2004]
- 0.000008 mM for DUPA; Homo sapiens [Kularatne 2009b]
- 0.000012 mM for (2S)-2-[([[(1S)-1-carboxy-2-phenylethyl]amino]carbonyl)amino]pentanedioic acid (pH 7.4, 37°C); Homo sapiens [Kozikowski 2004]
- 0.000012 mM for (S)-2-[3-((S)-1-carboxy-2-phenylethyl)ureido]pentanedioic acid (pH 7.4, 37°C, recombinant enzyme); Homo sapiens [Kozikowski 2004]
- 0.0000129 mM for (2S,3'S)-[[(3'-amino-3'-carboxy-propyl)-hydroxyphosphinoyl]methyl]-pentanedioic acid (GCPII); Homo sapiens [Hlouchova 2009]
- 0.000014 mM for (2S,2'S,4S)-N,N'-carbonyl-4-methyldiglutamic acid (pH 7.4, 37°C, recombinant enzyme); Homo sapiens [Kozikowski 2004]
- 0.0000144 mM for (2S,2'S,4S)-N,N'-carbonyl-4-methyldiglutamic acid (pH 7.4, 37°C); Homo sapiens [Kozikowski 2004]
- 0.0000149 mM for (2S)-2-[([[(1S)-1-carboxy-3-(2H-tetrazol-5-yl)propyl]amino]carbonyl)amino]-4-(2H-tetrazol-5-yl)butanoic acid (pH 7.4, 37°C); Homo sapiens [Kozikowski 2004]
- 0.0000149 mM for N-[[(1S)-1-carboxy-3-(1H-tetrazol-5-yl)propyl]carbamoyl]-L-glutamic acid (pH 7.4, 37°C); Homo sapiens [Kozikowski 2004]
- 0.000015 mM for (S,S)-4,4'-di-(1H-tetrazol-5-yl)-2,2'-ureylenedibutyric acid (pH 7.4, 37°C, recombinant enzyme); Homo sapiens [Kozikowski 2004]
- 0.00003 mM for 2-(3-mercaptopropyl)-pentanedioic acid; Homo sapiens [Thomas 2006]
- 0.00003 mM for GPI-18431; Homo sapiens [Kularatne 2009b]
- 0.0000346 mM for (2S,3'S)-[[(3'-amino-3'-carboxy-propyl)-hydroxyphosphinoyl]methyl]-pentanedioic acid (GCPIII); Homo sapiens [Hlouchova 2009]
- 0.000095 mM for (2S,2'S,4R)-4-benzyl-N,N'-carbonyldiglutamic acid (pH 7.4, 37°C, recombinant enzyme); Homo sapiens [Kozikowski 2004]
- 0.0000953 mM for (2S,2'S,4R)-4-benzyl-N,N'-carbonyldiglutamic acid (pH 7.4, 37°C); Homo sapiens [Kozikowski 2004]
- 0.000104 mM for (2S)-2-[[butyl(hydroxy)phosphorothioyl]amino]pentanedioic acid (pH 7.4, 37°C); Homo sapiens [Rodriguez 2001]
- 0.00023 mM for 2-amino-3-(3,5-dioxo[1,2,4]oxadiazolidin-2-yl)propionic acid (GCPIII); Homo sapiens [Hlouchova 2009]
- 0.00031 mM for N-Acetyl-Glu-Glu; Rattus norvegicus [Robinson 1987]
- 0.000335 mM for (2S)-2-[([[(1S)-3-carboxy-1-(2H-tetrazol-5-yl)propyl]amino]carbonyl)amino]pentanedioic acid (pH 7.4, 37°C); Homo sapiens [Kozikowski 2004]
- 0.000335 mM for (S)-2-[3-((S)-3-carboxy-1-(1H-tetrazol-5-yl)propyl)ureido]pentanedioic acid (pH 7.4, 37°C, recombinant enzyme); Homo sapiens [Kozikowski 2004]
- 0.000392 mM for (2S,2'S,4R,4'R)-4,4'-dibenzyl-N,N'-carbonyldiglutamic acid (pH 7.4, 37°C); Homo sapiens [Kozikowski 2004]
- 0.000392 mM for (2S,2'S,4R,4'R)-4,4'-dibenzyl-N,N'-carbonyldiglutamic acid (pH 7.4, 37°C, recombinant enzyme); Homo sapiens [Kozikowski 2004]
- 0.00052 mM for (2S)-2-amino-3-(3,5-dioxo-1,2,4-oxadiazolidin-2-yl)propanoic acid (37°C, pH 7.4); Homo sapiens [Knedlik 2017]
- 0.00054 mM for N-Acetyl-L-Asp-L-Glu; Rattus norvegicus [Robinson 1987]
- 0.00058 mM for (2S)-2-amino-3-(3,5-dioxo-1,2,4-oxadiazolidin-2-yl)propanoic acid (37°C, pH 7.4); Mus musculus [Knedlik 2017]
- 0.000719 mM for (2S)-2-[[hydroxy(methyl)phosphorothioyl]amino]pentanedioic acid (pH 7.4, 37°C); Homo sapiens [Rodriguez 2001]
- 0.00075 mM for Glu-Glu; Rattus norvegicus [Robinson 1987]
- 0.000939 mM for (S,S)-N,N'-carbonyl-2,2'-dimethyldiglutamic acid (pH 7.4, 37°C); Homo sapiens [Kozikowski 2004]
- 0.000939 mM for (S,S)-N,N'-carbonyl-2,2'-dimethyldiglutamic acid (pH 7.4, 37°C, recombinant enzyme); Homo sapiens [Kozikowski 2004]
- 0.00098 mM for Gly-Gly-Glu; Rattus norvegicus [Robinson 1987]
- 0.00102 mM for 2-amino-3-(3,5-dioxo[1,2,4]oxadiazolidin-2-yl)propionic acid (GCPII); Homo sapiens [Hlouchova 2009]
- 0.00109 mM for (2S)-2-[[ethyl(hydroxy)phosphorothioyl]amino]pentanedioic acid (pH 7.4, 37°C); Homo sapiens [Rodriguez 2001]
- 0.001109 mM for (2S,4S)-2-[([[(1S,3S)-1,3-dicarboxybutyl]amino]carbonyl)amino]-4-methylpentanedioic acid (pH 7.4, 37°C); Homo sapiens [Kozikowski 2004]
- 0.00111 mM for (2S)-2-[[hydroxy(phenyl)phosphoryl]amino]pentanedioic acid (pH 7.4, 37°C); Homo sapiens [Rodriguez 2001]
- 0.00111 mM for (2S,2'S,4S,4'S)-N,N'-carbonyl-4,4'-dimethyldiglutamic acid (pH 7.4, 37°C, recombinant enzyme); Homo sapiens [Kozikowski 2004]
- 0.001285 mM for (2S,4R)-2-[([[(1S,3R)-1,3-dicarboxybutyl]amino]carbonyl)amino]-4-methylpentanedioic acid (pH 7.4, 37°C); Homo sapiens [Kozikowski 2004]
- 0.00129 mM for (2S,2'S,4R,4'R)-N,N'-carbonyl-4,4'-dimethyldiglutamic acid (pH 7.4, 37°C, recombinant enzyme); Homo sapiens [Kozikowski 2004]
- 0.0024 mM for Asp-Glu; Rattus norvegicus [Robinson 1987]
- 0.00271 mM for (S)-2-[3-((S)-3-carboxy-1-[1-(2-cyanoethyl)-1H-tetrazol-5-yl]propyl)ureido]pentanedioic acid (pH 7.4, 37°C, recombinant enzyme); Homo sapiens [Kozikowski 2004]
- 0.002711 mM for (2S)-2-[[([(1S)-3-carboxy-1-[2-(2-cyanoethyl)-2H-tetrazol-5-yl]propyl]amino)carbonyl]amino]pentanedioic acid (pH 7.4, 37°C); Homo sapiens [Kozikowski 2004]
- 0.004388 mM for (4S)-4-[([[(1S)-3-carboxy-1-(2H-tetrazol-5-yl)propyl]amino]carbonyl)amino]-4-(2H-tetrazol-5-yl)butanoic acid (pH 7.4, 37°C); Homo sapiens [Kozikowski 2004]

References:
[Bzdega 1997] Bzdega, T.; Turi, T.; Wroblewska, B.; She, D.; Chung, H.S.; Kim, H.; Neale, J.H. Molecular cloning of a peptidase against N-aspartylglutamate from a rat hippocampal cDNA library (1997), J. Neurochem., 69, 2270-2277.
[Robinson 1987] Robinson, M.B.; Blakely, R.D.; Couto, R.; Coyle, J.T. Hydrolysis of the brain dipeptide N-acetyl-L-aspartyl-L-glutamate (1987), J. Biol. Chem., 262, 14498-14506.
[Carter 1996] Carter, R.E.; Feldman, A.R.; Coyle, J.T. Prostrate-specific membrane antigen is a hydrolase with substrate and pharmacologic characteristics of a neuropeptidase (1996), Proc. Natl. Acad. Sci. USA, 93, 749-753.
[Berger 1996] Berger, U.V.; Schwab, M.E. N-Acetylated alpha-linked acidic dipeptidase may be involved in axon-Schwann cell signalling (1996), J. Neurocytol., 25, 499-512.
[Berger 1995] Berger, U.V.; Carter, R.E.; McKee, M.; Coyle, J.T. N-Acetylated alpha-linked acidic dipeptidase is expressed by non-myelinating-Schwann cells in the peripheral nervous system (1995), J. Neurocytol., 24, 9-109.
[Serval 1992] Serval, V.; Galli, T.; Glowinski, J.; Lavielle, S. In vitro and in vivo inhibition of N-acetyl-L-aspartyl-L-glutamate catabolism by N-acetylated L-glutamate analogs (1992), J. Pharmacol. Exp. Ther., 260, 1093-1100.
[Subasinghe 1990] Subasinghe, N.; Schulte, M.; Chan, M.Y.M.; Roon, R.J.; Koerner, J.F.; Johnson, R.L. Synthesis of acyclic and dehydroaspartic acid analogues of Ac-Asp-Glu-OH and their inhibition of rat brain N-acetylated alpha-linked acidic dipeptidase (NAALA dipeptidase) (1990), J. Med. Chem., 33, 2734-2744.
[Serval 1990] Serval, V.; Barbeito, L.; Pittaluga, A.; Cheramy, A.; Lavielle, S.; Glowinski, J. Competitive inhibition of N-acetylated-alpha-linked acidic dipeptidase activity by N-acetyl-L-aspartyl-beta-linked L-glutamate (1990), J. Neurochem., 55, 39-46.
[Stauch Slusher 1990] Stauch Slusher, B.; Robinson, M.B.; Tsai, G.; Simmons, M.L.; Richards, S.S.; Coyle, J.T. Rat brain N-acetylated alpha-linked acidic dipeptidase activity (1990), J. Biol. Chem., 265, 21297-21301.
[Rojas 2002] Rojas, C.; Frazier, S.T.; Flanary, J.; Slusher, B.S. Kinetics and inhibition of glutamate carboxypeptidase II using a microplate assay (2002), Anal. Biochem., 310, 50-54.
[Jackson 2001a] Jackson, P.F.; Slusher, B.S. Design of NAALADase inhibitors: a novel neuroprotective strategy (2001), Curr. Med. Chem., 8, 949-957.
[Rodriguez 2001] Rodriguez, C.E.; Lu, H.; Martinez, A.R.; Hu, Y.; Brunelle, A.; Berkman, C.E. Inhibition of glutamate carboxypeptidase II by phosphonamidothionate derivatives of glutamic acid (2001), J. Enzyme Inhib., 16, 359-365.
[Nan 2000] Nan, F.; Bzdega, T.; Pshenichkin, S.; Wroblewski, J.T.; Wroblewska, B.; Neale, J.H.; Kozikowski, A.P. Dual function glutamate-related ligands: discovery of a novel, potent inhibitor of glutamate carboxypeptidase II possessing mGluR3 agonist activity (2000), J. Med. Chem., 43, 772-774.
[Kozikowski 2001] Kozikowski, A.P.; Nan, F.; Conti, P.; Zhang, J.; Ramadan, E.; Bzdega, T.; Wroblewska, B.; Neale, J.H.; Pshenichkin, S.; Wroblewski, J.T. Design of remarkably simple, yet potent urea-based inhibitors of glutamate carboxypeptidase II (NAALADase) (2001), J. Med. Chem., 44, 298-301.
[Jackson 2001b] Jackson, P.F.; Tays, K.L.; Maclin, K.M.; Ko, Y.S.; Li, W.; Vitharana, D.; Tsukamoto, T.; Stoermer, D.; Lu, X.C.; Wozniak, K.; Slusher, B.S. Design and pharmacological activity of phosphinic acid based NAALADase inhibitors (2001), J. Med. Chem., 44, 4170-4175.
[Kozikowski 2004] Kozikowski, A.P.; Zhang, J.; Nan, F.; Petukhov, P.A.; Grajkowska, E.; Wroblewski, J.T.; Yamamoto, T.; Bzdega, T.; Wroblewska, B.; Neale, J.H. Synthesis of urea-based inhibitors as active site probes of glutamate carboxypeptidase II: efficacy as analgesic agents (2004), J. Med. Chem., 47, 1729-1738.
[Thomas 2006] Thomas, A.G.; Wozniak, K.M.; Tsukamoto, T.; Calvin, D.; Wu, Y.; Rojas, C.; Vornov, J.; Slusher, B.S. Glutamate carboxypeptidase II (NAALADase) inhibition as a novel therapeutic strategy (2006), Adv. Exp. Med. Biol., 576, 327-37.
[van der Post 2005] van der Post, J.P.; de Visser, S.J.; de Kam, M.L.; Woelfler, M.; Hilt, D.C.; Vornov, J.; Burak, E.S.; Bortey, E.; Slusher, B.S.; Limsakun, T.; Cohen, A.F.; van Gerven, J.M. The central nervous system effects, pharmacokinetics and safety of the NAALADase-inhibitor GPI 5693 (2005), Br. J. Clin. Pharmacol., 60, 128-136.
[Yamamoto 2004] Yamamoto, T.; Hirasawa, S.; Wroblewska, B.; Grajkowska, E.; Zhou, J.; Kozikowski, A.; Wroblewski, J.; Neale, J.H. Antinociceptive effects of N-acetylaspartylglutamate (NAAG) peptidase inhibitors ZJ-11, ZJ-17 and ZJ-43 in the rat formalin test and in the rat neuropathic pain model (2004), Eur. J. Neurosci., 20, 483-494.
[Majer 2006] Majer, P.; Hin, B.; Stoermer, D.; Adams, J.; Xu, W.; Duvall, B.R.; Delahanty, G.; Liu, Q.; Stathis, M.J.; Wozniak, K.M.; Slusher, B.S.; Tsukamoto, T. Structural optimization of thiol-based inhibitors of glutamate carboxypeptidase II by modification of the P1 side chain (2006), J. Med. Chem., 49, 2876-2885.
[Bzdega 2004] Bzdega, T.; Crowe, S.L.; Ramadan, E.R.; Sciarretta, K.H.; Olszewski, R.T.; Ojeifo, O.A.; Rafalski, V.A.; Wroblewska, B.; Neale, J.H. The cloning and characterization of a second brain enzyme with NAAG peptidase activity (2004), J. Neurochem., 89, 627-635.
[Sanabria 2004] Sanabria, E.R.; Wozniak, K.M.; Slusher, B.S.; Keller, A. GCP II (NAALADase) inhibition suppresses mossy fiber-CA3 synaptic neurotransmission by a presynaptic mechanism (2004), J. Neurophysiol., 91, 182-193.
[Zhong 2005] Zhong, C.; Zhao, X.; Sarva, J.; Kozikowski, A.; Neale, J.H.; Lyeth, B.G. NAAG peptidase inhibitor reduces acute neuronal degeneration and astrocyte damage following lateral fluid percussion TBI in rats (2005), J. Neurotrauma, 22, 266-276.
[Zhou 2005] Zhou, J.; Neale, J.H.; Pomper, M.G.; Kozikowski, A.P. NAAG peptidase inhibitors and their potential for diagnosis and therapy (2005), Nat. Rev. Drug Discov., 4, 1015-1026.
[Kozela 2005] Kozela, E.; Wrobel, M.; Kos, T.; Wojcikowski, J.; Daniel, W.A.; Wozniak, K.M.; Slusher, B.S.; Popik, P. 2-MPPA, a selective glutamate carboxypeptidase II inhibitor, attenuates morphine tolerance but not dependence in C57/Bl mice (2005), Psychopharmacology, 183, 275-284.
[Ding 2007] Ding, P.; Helquist, P.; Miller, M.J. Design, synthesis and pharmacological activity of novel enantiomerically pure phosphonic acid-based NAALADase inhibitors (2007), Org. Biomol. Chem., 5, 826-831.
[Guilarte 2008] Guilarte, T.R.; Hammoud, D.A.; McGlothan, J.L.; Caffo, B.S.; Foss, C.A.; Kozikowski, A.P.; Pomper, M.G. Dysregulation of glutamate carboxypeptidase II in psychiatric disease (2008), Schizophr. Res., 99, 324-332.
[Han 2009] Han, L.; Picker, J.D.; Schaevitz, L.R.; Tsai, G.; Feng, J.; Jiang, Z.; Chu, H.C.; Basu, A.C.; Berger-Sweeney, J.; Coyle, J.T. Phenotypic characterization of mice heterozygous for a null mutation of glutamate carboxypeptidase II (2009), Synapse, 63, 625-635.
[Hillier 2009] Hillier, S.M.; Maresca, K.P.; Femia, F.J.; Marquis, J.C.; Foss, C.A.; Nguyen, N.; Zimmerman, C.N.; Barrett, J.A.; Eckelman, W.C.; Pomper, M.G.; Joyal, J.L.; Babich, J.W. Preclinical evaluation of novel glutamate-urea-lysine analogues that target prostate-specific membrane antigen as molecular imaging pharmaceuticals for prostate cancer (2009), Cancer Res., 69, 6932-6940.
[Peng 2010] Peng, X.Q.; Li, J.; Gardner, E.L.; Ashby, C.R.; Thomas, A.; Wozniak, K.; Slusher, B.S.; Xi, Z.X. Oral administration of the NAALADase inhibitor GPI-5693 attenuates cocaine-induced reinstatement of drug-seeking behavior in rats (2010), Eur. J. Pharmacol., 627, 156-161.
[Hlouchova 2009] Hlouchova, K.; Barinka, C.; Konvalinka, J.; Lubkowski, J. Structural insight into the evolutionary and pharmacologic homology of glutamate carboxypeptidases II and III (2009), FEBS J., 276, 4448-4462.
[Xi 2010] Xi, Z.X.; Li, X.; Peng, X.Q.; Li, J.; Chun, L.; Gardner, E.L.; Thomas, A.G.; Slusher, B.S.; Ashby, C.R. Inhibition of NAALADase by 2-PMPA attenuates cocaine-induced relapse in rats: a NAAG-mGluR2/3-mediated mechanism (2010), J. Neurochem., 112, 564-576.
[Lapi 2009] Lapi, S.E.; Wahnishe, H.; Pham, D.; Wu, L.Y.; Nedrow-Byers, J.R.; Liu, T.; Vejdani, K.; VanBrocklin, H.F.; Berkman, C.E.; Jones, E.F. Assessment of an 18F-labeled phosphoramidate peptidomimetic as a new prostate-specific membrane antigen-targeted imaging agent for prostate cancer (2009), J. Nucl. Med., 50, 2042-2048.
[Kularatne 2009b] Kularatne, S.A.; Zhou, Z.; Yang, J.; Post, C.B.; Low, P.S. Design, synthesis, and preclinical evaluation of prostate-specific membrane antigen targeted (99m)Tc-radioimaging agents (2009), Mol. Pharm., 6, 790-800.
[Liu 2009b] Liu, T.; Wu, L.Y.; Choi, J.K.; Berkman, C.E. In vitro targeted photodynamic therapy with a pyropheophorbide - a conjugated inhibitor of prostate-specific membrane antigen (2009), Prostate, 69, 585-594.
[Pavlicek 2014] Pavlicek, J.; Ptacek, J.; Cerny, J.; Byun, Y.; Skultetyova, L.; Pomper, M.G.; Lubkowski, J.; Barinka, C. Structural characterization of P1-diversified urea-based inhibitors of glutamate carboxypeptidase II (2014), Bioorg. Med. Chem. Lett., 24, 2340-2345.
[Ferraris 2014] Ferraris, D.V.; Majer, P.; Ni, C.; Slusher, C.E.; Rais, R.; Wu, Y.; Wozniak, K.M.; Alt, J.; Rojas, C.; Slusher, B.S.; Tsukamoto, T. delta-Thiolactones as prodrugs of thiol-based glutamate carboxypeptidase II (GCPII) inhibitors (2014), J. Med. Chem., 57, 243-247.
[Novakova 2016a] Novakova, Z.; Cerny, J.; Choy, C.J.; Nedrow, J.R.; Choi, J.K.; Lubkowski, J.; Berkman, C.E.; Barinka, C. Design of composite inhibitors targeting glutamate carboxypeptidase II the importance of effector functionalities (2016), FEBS J., 283, 130-143 .
[Knedlik 2017] Knedlik, T.; Vorlova, B.; Navratil, V.; Tykvart, J.; Sedlak, F.; Vaculin, S.; Franek, M.; Sacha, P.; Konvalinka, J. Mouse glutamate carboxypeptidase II (GCPII) has a similar enzyme activity and inhibition profile but a different tissue distribution to human GCPII (2017), FEBS Open Bio, 7, 1362-1378 .
[Tykvart 2015] Tykvart, J.; Schimer, J.; Jankarik, A.; Barinkova, J.; Navratil, V.; Starkova, J.; Sramkova, K.; Konvalinka, J.; Majer, P.; Sacha, P. Design of highly potent urea-based, exosite-binding inhibitors selective for glutamate carboxypeptidase II (2015), J. Med. Chem., 58, 4357-4363 .
[Majer 2016] Majer, P.; Jankarik, A.; Krecmerova, M.; Tichy, T.; Tenora, L.; Wozniak, K.; Wu, Y.; Pommier, E.; Ferraris, D.; Rais, R.; Slusher, B. Discovery of orally available prodrugs of the glutamate carboxypeptidase II (GCPII) inhibitor 2-phosphonomethylpentanedioic acid (2-PMPA) (2016), J. Med. Chem., 59, 2810-2819 .
[Novakova 2016b] Novakova, Z.; Wozniak, K.; Jancarik, A.; Rais, R.; Wu, Y.; Pavlicek, J.; Ferraris, D.; Havlinova, B.; Ptacek, J.; Vavra, J.; Hin, N.; Rojas, C.; Majer, P.; Slusher, B.S.; Tsukamoto, T.; Barinka, C. Unprecedented binding mode of hydroxamate-based inhibitors of glutamate carboxypeptidase II structural characterization and biological activity (2016), J. Med. Chem., 59, 4539-4550 .